Interferon-induced helicase C domain-containing protein 1 (gene IFIH1, UniProt Q9BYX4, HMDBP11796, locus 2q24); also called Clinically amyopathic dermatomyositis autoantigen 140 kDa, Helicase with 2 CARD domains, Interferon-induced with helicase C domain protein 1, Melanoma differentiation-associated protein 5, Murabutide down-regulated protein, RIG-I-like receptor 2, RNA helicase-DEAD box protein 116, CADM-140 autoantigen, Helicard, MDA-5, RLR-2

Organism: Homo sapiens
EC: 3.6.4.13
Specific function: Innate immune receptor which acts as a cytoplasmic sensor of viral nucleic acids and plays a major role in sensing viral infection and in the activation of a cascade of antiviral responses including the induction of type I interferons and proinflammatory cytokines. Its ligands include mRNA lacking 2'-O-methylation at their 5' cap and long-dsRNA (>1 kb in length). Upon ligand binding it associates with mitochondria antiviral signaling protein (MAVS/IPS1) which activates the IKK-related kinases: TBK1 and IKBKE which phosphorylate interferon regulatory factors: IRF3 and IRF7 which in turn activate transcription of antiviral immunological genes, including interferons (IFNs); IFN-alpha and IFN-beta. Responsible for detecting the Picornaviridae family members such as encephalomyocarditis virus (EMCV) and mengo encephalomyocarditis virus (ENMG). Can also detect other viruses such as dengue virus (DENV), west Nile virus (WNV), and reovirus. Also involved in antiviral signaling in response to viruses containing a dsDNA genome, such as vaccinia virus. Plays an important role in amplifying innate immune signaling through recognition of RNA metabolites that are produced during virus infection by ribonuclease L (RNase L). May play an important role in enhancing natural killer cell function and may be involved in growth inhibition and apoptosis in several tumor cell lines.

Pathways
Hepatitis B (map05161); Herpes simplex virus 1 infection (map05168); Influenza A (map05164); Measles (map05162); RIG-I-like receptor signaling pathway (map04622)

Associated metabolites
Adenosine triphosphate; Water; ADP; Phosphate

Gene Ontology
Biological process: cytoplasmic pattern recognition receptor signaling pathway in response to virus; protein sumoylation; regulation of type III interferon production; positive regulation of interferon-alpha production; positive regulation of interferon-beta production; negative regulation of type I interferon production; detection of virus; regulation of apoptotic process; innate immune response; virus-host interaction
Cellular component: nucleus; cytosol
Molecular function: metal ion binding; ATP binding; zinc ion binding; ribonucleoprotein complex binding; DNA binding; helicase activity; single-stranded RNA binding; double-stranded RNA binding